L-proline biosynthesis in Vibrio campbellii (strain ATCC BAA-1116)

Class: Amino-acid biosynthesis

Sub-pathway: L-glutamate 5-semialdehyde from L-glutamate
Step 1 of 2: Glutamate 5-kinase, gene proB (VIBHAR_01162), UniProt A7MWT6, EC 2.7.2.11
  L-glutamate + ATP = L-glutamyl 5-phosphate + ADP [RHEA:14877]
  Location: Cytoplasm
  Function: Catalyzes the transfer of a phosphate group to glutamate to form L-glutamate 5-phosphate.
  Evidence for the pathway: by sequence model
